N-acetylneuraminate degradation in Lactobacillus gasseri (strain ATCC 33323 / DSM 20243 / BCRC 14619 / CIP 102991 / JCM 1131 / KCTC 3163 / NCIMB 11718 / NCTC 13722 / AM63)

Class: Amino-sugar metabolism

Sub-pathway: D-fructose 6-phosphate from N-acetylneuraminate
Step 3 of 5: N-acetylmannosamine-6-phosphate 2-epimerase, gene nanE (LGAS_1687), UniProt Q040Z7, EC 5.1.3.9
  an N-acyl-D-mannosamine 6-phosphate => an N-acyl-D-glucosamine 6-phosphate [RHEA:23932]
  aldehydo-N-acetyl-D-mannosamine 6-phosphate => N-acetyl-D-glucosamine 6-phosphate [RHEA:25257]
  Evidence for the pathway: by sequence model
